Organism: Colwellia psychrerythraea 34H
Source: RegPrecise 3
Regulator type: Transcription factor
Regulation mode: activator
Size: 1 genes in 1 operons
Method: comparative genomics reconstruction; positions are relative to the first gene's start codon

Regulated operons:
Operon pcaC
  Site: CTTAGAGTTAGCTCTAAG at -69 (score 6.4)
  pcaC (CPS_3139): 4-carboxymuconolactone decarboxylase (EC 4.1.1.44)

Regulon: NmlR regulon
Biological process: Carbonyl stress response
Effector: Diamide
Regulator family: MerR
Regulator locus tag: CPS_3138
Regulog: NmlR - Alteromonadales
